Predicted mechanisms of ELF1 regulation of doxorubicin-induced apoptosis
Mechanistic interpretation of non-coding variants for discovering transcriptional regulators of drug response. Xiaoman Xie, et al. BMC Biol. 2019;17:62. PMC6664756, F4

Predicted mechanisms of ELF1 regulation of doxorubicin-induced apoptosis. Black solid arrows show the skeleton of two major pathways to doxorubicin-induced apoptosis, viz., those mediated by DNA damage and reactive oxygen species (ROS) respectively. Genes directly involved in these pathways are shown as ovals placed on the arrows. Green ovals represent drug response-associated genes that are predicted to be regulated by ELF1 and have been previously shown to have regulatory function on a pathway gene. Such regulatory evidence, presented in previous literature, is represented by gray dashed arrows connecting ELF1-regulated DRGs to pathway genes

Automatic matches of the figure's words to Homo sapiens gene names (unchecked): ATM, E2F1, IPO13, HDAC4, NABP2, TFIP11, REXO4, BAK1, BCL2, ANKRD52, TMEM86B, EIF4A3
